Reaction: docosanedioate = 22-oxodocosanoate
Not balanced or not checked.
Compounds:
- docosanedioate (MNXM11428; chebi:76299), C22H40O4, charge -2, SMILES O=C([O-])CCCCCCCCCCCCCCCCCCCCC(=O)[O-]
- 22-oxodocosanoate (MNXM6762; chebi:76298), C22H41O3, charge -1, SMILES O=CCCCCCCCCCCCCCCCCCCCCC(=O)[O-]

The same reaction in each source database:
- KEGG: 22-Oxodocosanoate <=> Docosanedioate
- ModelSEED: 22-Oxo-docosanoate = Docosanedioate

Names: R09459
EC numbers: 1.2.-.-
Source identifiers: KEGG R09459, ModelSEED rxn16297
MetaNetX MNXR112882
